Pathway: malonyl-CoA biosynthesis
Organism: Prosthecochloris aestuarii (strain DSM 271 / SK 413)

Class: Lipid metabolism

Sub-pathway: malonyl-CoA from acetyl-CoA
Step 1 of 1: Acetyl-coenzyme A carboxylase carboxyl transferase subunit alpha, gene accA (Paes_0294), UniProt B4S4A3, EC 2.1.3.15
  N(6)-carboxybiotinyl-L-lysyl-[protein] + acetyl-CoA = N(6)-biotinyl-L-lysyl-[protein] + malonyl-CoA [RHEA:54728]
  Location: Cytoplasm
  Evidence for the pathway: by sequence model
Step 1 of 1: Acetyl-coenzyme A carboxylase carboxyl transferase subunit beta, gene accD (Paes_1839), UniProt B4S459, EC 2.1.3.15
  N(6)-carboxybiotinyl-L-lysyl-[protein] + acetyl-CoA = N(6)-biotinyl-L-lysyl-[protein] + malonyl-CoA [RHEA:54728]
  Cofactors: Zn(2+)
  Location: Cytoplasm
  Evidence for the pathway: by sequence model
